TMED9 (Homo sapiens): relations recorded in Comparative Toxicogenomics Database
Pathway Commons computed the links between genes from records about chemicals. Many just mean that two genes share a chemical or a treatment in the cited papers.

TMED9 has its expression controlled by INS [PMID 28628672].
TMED9 is affected by 17beta-hydroxy-5alpha-androstan-3-one [PMID 29581250]; 3-isobutyl-1-methyl-7H-xanthine [PMID 28628672]; Bisphenol B [PMID 34186270]; acetylsalicylic acid [PMID 11906190]; aflatoxin B1 [PMID 27153756]; atrazine [PMID 22378314]; benzo[a]pyrene [PMID 27901495]; bisphenol A [PMID 21786754, 28628672, 30903817, 37567409]; bisphenol F [PMID 34186270]; cadmium atom [PMID 35301059]; chloropicrin [PMID 26352163]; copper(II) sulfate [PMID 19549813]; cyclosporin A [PMID 20106945, 25270620, 27989131]; cytarabine [PMID 21198554]; dexamethasone [PMID 28628672]; doxorubicin [PMID 29803840]; genistein [PMID 16705744]; indometacin [PMID 28628672]; ivermectin [PMID 32959892]; silicon dioxide [PMID 23806026]; sulindac [PMID 11906190]; thapsigargin [PMID 22378314, 29453283]; tunicamycin [PMID 22378314, 29453283].